Nrtn (MGI:MGI:108417)
Organism: Mus musculus
Type: Gene Ontology causal activity model

Annotated activities:
- Nrtn has growth factor activity [PMID 9576965]
- Nrtn acts causally upstream of or within nerve development [PMID 10069332]
- Nrtn acts causally upstream of or within cell surface receptor protein tyrosine kinase signaling pathway [PMID 9576965]
- Nrtn acts causally upstream of or within neuron projection development [GO_REF:0000008]
- Nrtn acts in cell surface receptor signaling pathway via STAT [PMID 23872421]
- Nrtn acts causally upstream of or within neural crest cell migration [GO_REF:0000008]